A KEGG ortholog group

The ortholog described above: keratinocyte differentiation-associated protein
KEGG ortholog K25569
Symbol: KRTDAP

## Genes in model organisms
- Homo sapiens (human): KRTDAP
